Pathway figure: Retinoic Acid-Induced 2 (RAI2) Is a Novel Antagonist of Wnt/Beta-Catenin Signaling Pathway and Potential Biomarker of Chemosensitivity in Colorectal Cancer
Paper: Retinoic Acid-Induced 2 (RAI2) Is a Novel Antagonist of Wnt/β-Catenin Signaling Pathway and Potential Biomarker of Chemosensitivity in Colorectal Cancer. Weitao Zhang, et al. Front Oncol. 2022;12:805290. PMC8922473, F6
Text mining of the figure suggests these Homo sapiens genes: CDH1, CTNNB1, CTBP2, GSK3B, LRP6, LRP5, APC, RAI2
Text mining of the figure suggests these Mus musculus genes: Cdh1, Ctnnb1, Ctbp2, Gsk3b, Lrp6, Lrp5, Apc, Rai2

Caption: Mechanisms model for the regulation of RAI2 in Wnt/β-catenin signaling. ① RAI2 inhibits the interaction of CtBP2 and APC. ② RAI2 suppresses the expression of CtBP2.
